Transport systems of one family in the Transporter Classification Database (Holins).

Putative holin of 64 aas and 2 TMSs
  Example: Putative holin of Xanthomonas phage Xp15 [Xanthomonas phage]
  Protein: Q52PQ5 - Putative uncharacterized protein - Xanthomonas phage Xp15 - 2 TMS

Together, these records describe The Xanthomonas Phage Holin (XanPHol) Family (TC 1.E.45).